cholestane-3,5,6-triol
Mus musculus, Comparative Toxicogenomics Database, MeSH C000474

Cholestane-3,5,6-triol affects the localization of protein:
- Cycs (PMID 19121293)

Interactions in context:
- Butylated Hydroxytoluene inhibits the reaction [cholestane-3,5,6-triol affects the localization of CYCS protein] (PMID 19121293)
